References for The α-Aminooxy Acid-based K+/H+ Exchanger (AOA-K+/H+E) Family (TC 2.B.120)

Shen, F.F., S.Y. Dai, N.K. Wong, S. Deng, A.S. Wong, and D. Yang. (2020). Mediating K/H Transport on Organelle Membranes to Selectively Eradicate Cancer Stem Cells with a Small Molecule. J. Am. Chem. Soc. 142: 10769-10779.
Yuan, X., J. Shen, and H. Zeng. (2024). Artificial transmembrane potassium transporters: designs, functions, mechanisms and applications. Chem Commun (Camb) 60: 482-500.